# MGRN1 (mahogunin ring finger 1)

Organism: Homo sapiens
Source: UbiBrowser, known E3 ligase substrates

E3 family: RING

Substrates (2):
- TSG101 (tumor susceptibility 101): PMID 17229889
- TUBA1B (tubulin alpha 1b): alpha-Tubulin was post-translationally modified by MGRN1 via noncanonical K6-linked; PMID 24556679
